EC 1.1.3.6: cholesterol oxidase (BRENDA) (part 3 of 11)
Reaction: cholesterol + O2 = cholest-5-en-3-one + H2O2

Substrates and products (continued):
- 7alpha-hydroxy-cholesterol + O2 -> 7alpha-hydroxy-cholest-4-en-3-one + H2O2; Rhodococcus equi, uncultured Gammaproteobacteria bacterium, Brevibacterium sterolicum [Pollegioni 2009]
- 7beta-hydroxy-cholesterol + O2 -> 7beta-hydroxy-cholest-4-en-3-one + H2O2; Rhodococcus equi, uncultured Gammaproteobacteria bacterium, Brevibacterium sterolicum [Pollegioni 2009]
- 7E,22-ergostadien-3beta-ol + O2 -> 7E,22-ergostadien-3-one + H2O2; Nocardia erythropolis, Streptomyces violascens, Brevibacterium sterolicum [Smith 1976]
- beta-cholestanol + O2 -> ? (95% of the activity with cholesterol); Chromobacterium sp. DS-1 [Doukyu 2008]
- beta-cholestanol + O2 -> ? + H2O2 (96% activity compared to cholesterol); Streptomyces rimosus, Streptomyces rimosus MTCC 10792 [Srivastava 2018]
- beta-sitosterol + O2 -> ?; Rhodococcus equi, uncultured Gammaproteobacteria bacterium, Brevibacterium sterolicum, uncultured Gammaproteobacteria bacterium Y-134 [Pollegioni 2009]
- beta-sitosterol + O2 -> ? (80% of the activity with cholesterol); Chromobacterium sp. DS-1 [Doukyu 2008]
- beta-sitosterol + O2 -> ? (about 55% of the activity with cholesterol, cholesterol oxidase II); Brevibacterium sterolicum [Fujishiro 2002]
- beta-sitosterol + O2 -> ? + H2O2; Pimelobacter simplex [Qin 2017b]
- beta-sitosterol + O2 -> ? + H2O2 (88% activity compared to cholesterol); Streptomyces rimosus, Streptomyces rimosus MTCC 10792 [Srivastava 2018]
- beta-sitosterol + O2 -> stigmast-5-en-3-one + H2O2; Schizophyllum commune, Nocardia sp., Nocardia erythropolis, Streptomyces violascens, Brevibacterium sterolicum, Pseudomonas aeruginosa, Pseudomonas aeruginosa PA157 [Abe 1983, Yoshimoto 1987, Smith 1976, Doukyu 2015]
- beta-sitosterol + O2 -> stigmast-5-en-3-one + H2O2 (19% of the activity with cholesterol); gamma proteobacterium Y-134 [Isobe 2003b]
- beta-sitosterol + O2 -> stigmast-5-en-3-one + H2O2 (19.7% of activity with cholesterol); Brevibacterium sterolicum [Uwajima 1974]
- beta-sitosterol + O2 -> stigmast-5-en-3-one + H2O2 (29% of the activity with cholesterol); gamma proteobacterium Y-134 [Isobe 2003a]
- beta-sitosterol + O2 -> stigmast-5-en-3-one + H2O2 (57% of the activity with cholesterol, enzyme CO1); Bacillus sp. (in: Bacteria), Bacillus sp. (in: Bacteria) SFF34 [Rhee 2002]
- beta-sitosterol + O2 -> stigmast-5-en-3-one + H2O2 (64% activity compared to cholesterol); Rhodococcus sp., Rhodococcus sp. PTCC 1633 [Ghasemian 2009]
- beta-sitosterol + O2 -> stigmast-5-en-3-one + H2O2 (79% of the activity with cholesterol, enzyme CO2); Bacillus sp. (in: Bacteria), Bacillus sp. (in: Bacteria) SFF34 [Rhee 2002]
- beta-sitosterol + O2 -> stigmast-5-en-3-one + H2O2 (85% activity compared to cholesterol); Rhodococcus sp., Rhodococcus sp. PKPD-CL [Kasabe 2015]
- beta-sitosterol + O2 -> stigmast-5-en-3-one + H2O2 (about 30% of the activity with cholesterol, cholesterol oxidase I); Brevibacterium sterolicum [Fujishiro 2002]
- beta-stigmasterol + O2 -> ? (36% of the activity with cholesterol); Chromobacterium sp. DS-1 [Doukyu 2008]
- beta-stigmasterol + O2 -> ? + H2O2 (68% activity compared to cholesterol); Streptomyces rimosus [Srivastava 2018]
- beta-stigmasterol + O2 -> stigmasta-5,22-dien-3-one + H2O2; Pseudomonas aeruginosa, Pseudomonas aeruginosa PA157 [Doukyu 2015]
- beta-stigmasterol + O2 -> stigmasta-5,22-dien-3-one + H2O2 (33% activity compared to cholesterol); Rhodococcus sp., Rhodococcus sp. PTCC 1633 [Ghasemian 2009]
- beta-stigmasterol + O2 -> stigmasta-5,22-dien-3-one + H2O2 (83% activity compared to cholesterol); Rhodococcus sp., Rhodococcus sp. PKPD-CL [Kasabe 2015]
- campesterol + O2 -> (24R)-ergost-5-en-3-one + H2O2; Streptomyces violascens, Brevibacterium sterolicum [Smith 1976]
- campesterol + O2 -> (24R)-ergost-5-en-3-one + H2O2 (67% of activity with cholesterol); Nocardia erythropolis [Smith 1976]
- cholest-5-en-3beta-ol 7-one + O2 -> cholest-5-en-3,17-dione + H2O2 (low activity with wild-type and mutant enzymes L119A, L119F, V145Q, P357N, Q286R and S379T); Streptomyces sp. [Toyama 2002]
- cholestanol + O2 -> ?; Streptomyces hygroscopicus, Brevibacterium sterolicum, Rhodococcus equi, uncultured Gammaproteobacteria bacterium [Gadda 1997, Pollegioni 1999b, Vrielink 2009, Pollegioni 2009]
- cholestenol + O2 -> 5alpha-cholest-8-en-3-one + H2O2 (43% activity compared to cholesterol); Rhodococcus sp. [Kasabe 2015]
- cholestenone + O2 -> ?; Rhodococcus sp., Rhodococcus sp. CECT 3014 [Fernandez de Las Heras 2011]
- cholesterol + O2 -> cholest-4-en-3-one + H2O2; Nocardia rhodochrous, Pimelobacter simplex, Nocardia erythropolis, Brevibacterium sterolicum, Streptomyces violascens, Streptomyces lavendulae, Corynebacterium cholesterolicum, Schizophyllum commune, Nocardia sp., Pseudomonas sp., Rhodococcus equi, Mycobacterium sp., Streptomyces sp., Streptomyces hygroscopicus, Rhodococcus erythropolis, Comamonas testosteroni, Rhodococcus sp., Streptomyces lividans, Streptomyces griseocarneus, Rhodococcus sp. GK1, Burkholderia cepacia, Burkholderia cepacia ST-200, Streptomyces sp. A19249, Pseudomonas sp. ST-200, Bacillus sp. (in: Bacteria), Bacillus sp. (in: Bacteria) SFF34, gamma proteobacterium Y-134, Brevibacterium sp., Pimelobacter simplex F2, Pleurotus ostreatus, Chromobacterium sp. DS-1, Streptomyces natalensis, Rhodococcus rhodochrous, Arthrobacter sp., Pseudomonas spp., uncultured Gammaproteobacteria bacterium, Streptoverticillum cholesterolicum, uncultured Gammaproteobacteria bacterium Y-134, Streptomyces virginiae, Streptomyces virginiae IBL-14, Chromobacterium sp., Chryseobacterium gleum, Chryseobacterium gleum DSM 16776 [Cheetham 1982, Arima 1969, Smith 1974, Buckland 1974, Uwajima 1974, Tomioka 1976, Petrova 1979, Shirokane 1977, Fukuda 1973, Abe 1983, Yoshimoto 1987, Uwajima 1978, Fukuyama 1979, Liu 1988, Cheillan 1989, Bru 1989, Johnson 1991, Uwajima 1973, Stadman 1953, Li 1993, Croteau 1996, Nishiya 1997, Gadda 1997, Sojo 1997, Kimberley Yue 1999]
- cholesterol + O2 -> cholest-4-en-3-one + H2O2; further papers [Pollegioni 1999a, MacLachlan 2000, Motteront 2001, Doukyu 2001, Ghoshroy 1997, Doukyu 1998, Kerenyi 1975, Bokoch 2004, Rhee 2002, Fujishiro 2002, Isobe 2003a, Isobe 2003b, Toyama 2002, Srisawasdi 2006, Chen 2006, Caldinelli 2005, Singh 2007, Mahmoud 2007, Doukyu 2008, Chen 2008, Nesbitt 2007, Mendes 2007, Aparicio 2008, Vrielink 2009, Pollegioni 2009]
- cholesterol + O2 -> cholest-4-en-3-one + H2O2; further papers [Lyubimov 2009, Li 2010, Volonte 2010, Sagermann 2010, Reiss 2014]
- cholesterol + O2 -> cholest-4-en-3-one + H2O2 (100% activity); Rhodococcus sp., Rhodococcus sp. PTCC 1633 [Ghasemian 2009]
- cholesterol + O2 -> cholest-4-en-3-one + H2O2 (best substrate); Rhodococcus sp., Rhodococcus sp. PKPD-CL [Kasabe 2015]
- cholesterol + O2 -> cholest-4-en-3-one + H2O2 (enzyme specifically oxidizes 3beta-hydroxy groups in steroids); Nocardia erythropolis, Pseudomonas sp. [Smith 1975, Lee 1989]
- cholesterol + O2 -> cholest-4-en-3-one + H2O2 (highest activity); Rhodococcus sp., Rhodococcus sp. CECT 3014 [Fernandez de Las Heras 2011]
- cholesterol + O2 -> cholest-4-en-3-one + H2O2 (overview: substrate specificity); Nocardia erythropolis, Streptomyces violascens, Brevibacterium sterolicum [Brooks 1975, Smith 1976]
- cholesterol + O2 -> cholest-4-en-3-one + H2O2 (relatively unreactive 17keto-DELTA5-3beta-hydroxysteroids are converted to satisfactory substrates by formation of isopentyloximes or benzyloximes); Nocardia erythropolis [Brooks 1975]
- cholesterol + O2 -> cholest-4-en-3-one + H2O2 (size and shape of steroid 17beta-side-chain and oxygenation of nucleus); Nocardia erythropolis [Brooks 1975]
- cholesterol + O2 -> cholest-4-en-3-one + H2O2 (specific for steroid substrates with an OH group in position 3, preference for steroids with at least a C2 chain at position C17); Streptomyces hygroscopicus, Brevibacterium sterolicum [Pollegioni 1999b]
- cholesterol + O2 -> cholest-5-en-3-one + H2O2; Enterococcus hirae, Enterococcus hirae Mil-31, Streptomyces sp. SA-COO, Serratia marcescens, Bacillus pumilus, Bacillus pumilus W1, Serratia marcescens W8, Streptomyces aegyptia, Streptomyces aegyptia NEAE 102, Brevibacterium sp. DGCDC-82, Castellaniella sp., Chromobacterium sp. DS-1, Chromobacterium sp. DS1, Rhodococcus erythropolis, Rhodococcus erythropolis PR4, Streptomyces sp. AKHSS, Pimelobacter simplex, Streptomyces rimosus, Streptomyces rimosus MTCC 10792 [Yehia 2015, Gadbery 2018, Wali 2019, El-Naggar 2017, Hao 2019, Devi 2020, Chernov 2017, Fazaeli 2019, Doukyu 2020, Alapati 2020, Qin 2017a, Qin 2017b, Srivastava 2018]
- cholesterol + O2 -> cholest-5-en-3-one + H2O2 (a combination of molecular docking and molecular dynamics simulations is used to predict the binding interactions of CHL in the active site of ChOx. The hydrophobic triad residues (Y107A, F444 and Y446A) are observed to change conformation upon CHL binding in the wild-type form of the enzyme, leading to an optimal binding mode for catalytic efficiency); Streptomyces sp. SA-COO [Harb 2017]
- cholesterol + O2 -> cholest-5-en-3-one + H2O2 (assay with phenazine sulfate and dichlorophenylindophenol as electron acceptors); Streptomyces sp. [Kojima 2013]
- cholesterol + O2 -> cholest-5-en-3-one + H2O2 (product: subsequent isomerization to cholest-4-en-3-one); Streptomyces sp. [Yin 2002]
- cholesterol + O2 -> cholest-5-en-3-one + H2O2 (the enzyme catalyzes the oxidation of the substrate via a hydride transfer mechanism and concomitant reduction of the FAD cofactor. The Glu361 residue acts as a catalytic base facilitating the hydride transfer from the substrate to the cofactor); Streptomyces sp. SA-COO [Yu 2017]
- cholesterol + O2 <=> cholest-4-en-3-one + H2O2 (product: the assumed intermediate 5-cholesten-3-one is rapidly isomerized by the enzyme to cholest-4-en-3-one); Nocardia erythropolis [Smith 1977]
- cholesterol + O2 => cholest-4-en-3-one + H2O2; Pseudomonas fluorescens [Saxena 2010]
- cholesterol-5alpha,6beta-epoxide + O2 -> ? (10% of the activity with cholesterol, enzyme CO2); Bacillus sp. (in: Bacteria) [Rhee 2002]
- cholesterol-5alpha,6beta-epoxide + O2 -> ? (9% of the activity with cholesterol, enzyme CO1); Bacillus sp. (in: Bacteria) [Rhee 2002]
- coprostane + O2 -> ? (63% of the activity with cholesterol, enzyme CO1); Bacillus sp. (in: Bacteria) [Rhee 2002]
- coprostane + O2 -> ? (67% of the activity with cholesterol, enzyme CO2); Bacillus sp. (in: Bacteria) [Rhee 2002]
- cyclohexanol + O2 -> cyclohexanal + H2O2; Streptomyces hygroscopicus [Pollegioni 1999b]
- dehydro-epi-androsterone + O2 -> ? (about 35% of the activity with cholesterol, cholesterol oxidase I); Brevibacterium sterolicum [Fujishiro 2002]
- dehydro-epi-androsterone + O2 -> ? (about 5% of the activity with cholesterol, cholesterol oxidase II); Brevibacterium sterolicum [Fujishiro 2002]
- dehydroepiandrosterone + O2 -> ? (27% of the activity with cholesterol); Chromobacterium sp. DS-1 [Doukyu 2008]
- dehydroepiandrosterone + O2 -> ? + H2O2 (30% activity compared to cholesterol); Streptomyces rimosus [Srivastava 2018]
- dehydroepiandrosterone + O2 -> androst-5-en-3,17-dione + H2O2; Streptomyces violascens, Schizophyllum commune, Streptomyces virginiae, Streptomyces virginiae IBL-14, Pimelobacter simplex [Tomioka 1976, Abe 1983, Fukuyama 1979, Li 2010, Qin 2017b]
- dehydroepiandrosterone + O2 -> androst-5-en-3,17-dione + H2O2 (41.4% of the activity with cholesterol); Brevibacterium sterolicum [Uwajima 1974]
- dehydroepiandrosterone + O2 <=> androst-5-en-3,17-dione + H2O2; Nocardia erythropolis [Smith 1977]
- dehydroisoandrosterone + O2 -> androst-5-en-3,17-dione + H2O; Streptomyces sp. [Kimberley Yue 1999]
- dehydroisoandrosterone + O2 -> androst-5-en-3,17-dione + H2O (low activity with wild-type and mutant enzymes L119A, L119F, V145Q, P357N, Q286R and S379T); Streptomyces sp. [Toyama 2002]
- desmosterol + O2 -> cholesta-5,24-dien-3-one + H2O2; Streptomyces violascens, Brevibacterium sterolicum [Smith 1976]
- desmosterol + O2 -> cholesta-5,24-dien-3-one + H2O2 (98% of activity with cholesteol); Nocardia erythropolis [Smith 1976]
- dihydrocholesterol + O2 -> 5alpha-cholestan-3-one + H2O2; Pseudomonas sp., Streptomyces sp. [Lee 1989, Toyama 2002]
- dihydrocholesterol + O2 -> 5alpha-cholestan-3-one + H2O2 (22% of the activity with cholesterol); gamma proteobacterium Y-134 [Isobe 2003b]
- dihydrocholesterol + O2 -> 5alpha-cholestan-3-one + H2O2 (58% of the activity with cholesterol, enzyme CO1); Bacillus sp. (in: Bacteria) [Rhee 2002]
- dihydrocholesterol + O2 -> 5alpha-cholestan-3-one + H2O2 (70% of the activity with cholesterol, enzyme CO2); Bacillus sp. (in: Bacteria) [Rhee 2002]
- dihydrocholesterol + O2 -> 5alpha-cholestan-3-one + H2O2 (79% of the activity with cholesterol); gamma proteobacterium Y-134 [Isobe 2003a]
- diosgenin + O2 -> diosgenone + H2O2 (i.e. (25R)-spirost-5-en-3beta-ol); Streptomyces virginiae, Streptomyces virginiae IBL-14 [Li 2010]
- epiandrosterone + O2 -> ?; Streptomyces hygroscopicus [Pollegioni 1999b]
- epiandrosterone + O2 -> ? (15% of the activity with cholesterol); Chromobacterium sp. DS-1 [Doukyu 2008]
- epiandrosterone + O2 -> ? + H2O2 (15% activity compared to cholesterol); Streptomyces rimosus [Srivastava 2018]
- ergosta-5,7,22-trien-3beta-ol + O2 -> ergostan-5,7,22-trien-3-one + H2O2 (18% of the activity with cholesterol); Streptomyces parvus [Praveen 2011]
- ergosterol + O2 -> ?; Rhodococcus equi, uncultured Gammaproteobacteria bacterium, Brevibacterium sterolicum, uncultured Gammaproteobacteria bacterium Y-134 [Pollegioni 2009]
- ergosterol + O2 -> ? (12% of the activity with cholesterol); Chromobacterium sp. DS-1 [Doukyu 2008]
- ergosterol + O2 -> ? (22% of the activity with cholesterol); Streptomyces natalensis [Mendes 2007]
- ergosterol + O2 -> ? + H2O2 (12% activity compared to cholesterol); Streptomyces rimosus, Streptomyces rimosus MTCC 10792 [Srivastava 2018]
- ergosterol + O2 -> ? + H2O2 (22% activity compared to cholesterol); Rhodococcus sp. [Kasabe 2015]
- ergosterol + O2 -> dehydroergosterol + H2O2; Pseudomonas sp., Nocardia erythropolis, Streptomyces violascens, Brevibacterium sterolicum [Lee 1989, Smith 1976]
- ergosterol + O2 -> dehydroergosterol + H2O2 (low activity); Pimelobacter simplex [Liu 1988]
- estrone + O2 -> estra-1,5(10)-dien-3,17-dione + H2O2 (low activity with wild-type enzyme, no activity with mutant enzymes L119A, L119F, V145Q, P357N, Q286R and S379T); Streptomyces sp. [Toyama 2002]
- ethanol + O2 -> ethanal + H2O2; Streptomyces hygroscopicus [Pollegioni 1999b]
- fucosterol + O2 -> stigmasta-5,24(28)-dien-3-one + H2O2; Nocardia sp., Nocardia erythropolis [Yoshimoto 1987, Smith 1976]
- hecogenin + O2 -> 5alpha-(25R)-spirostan-3,12-dione + H2O2 (66% of the activity with cholesterol, enzyme CO1); Bacillus sp. (in: Bacteria) [Rhee 2002]
- hecogenin + O2 -> 5alpha-(25R)-spirostan-3,12-dione + H2O2 (80% of the activity with cholesterol, enzyme CO2); Bacillus sp. (in: Bacteria) [Rhee 2002]
- lanosterol + O2 -> 5alpha-lanosta-8,24-dien-3-one + H2O2 (4% of the activity with cholesterol, enzyme CO1); Bacillus sp. (in: Bacteria) [Rhee 2002]
- lanosterol + O2 -> 5alpha-lanosta-8,24-dien-3-one + H2O2 (5% of the activity with cholesterol, enzyme CO2); Bacillus sp. (in: Bacteria) [Rhee 2002]
- lanosterol + O2 -> lanosta-8,24-dien-3-one + H2O2 (slow rate); Schizophyllum commune [Fukuyama 1979]
- methanol + O2 -> methanal + H2O2; Streptomyces hygroscopicus [Pollegioni 1999b]
- pregnenolone + O2 -> 5-pregnen-3,20-dione + H2O2; Streptomyces violascens, Schizophyllum commune, Streptomyces sp., Pimelobacter simplex [Tomioka 1976, Abe 1983, Fukuyama 1979, Toyama 2002, Qin 2017b]
- pregnenolone + O2 -> 5-pregnen-3,20-dione + H2O2 (22.4% of activity with chelesterol); Brevibacterium sterolicum [Uwajima 1974]
- pregnenolone + O2 -> ?; Streptomyces hygroscopicus, Brevibacterium sterolicum, Rhodococcus equi, uncultured Gammaproteobacteria bacterium, uncultured Gammaproteobacteria bacterium Y-134 [Gadda 1997, Pollegioni 1999b, Vrielink 2009, Pollegioni 2009]
- pregnenolone + O2 -> ? (95% of the activity with cholesterol); Chromobacterium sp. DS-1 [Doukyu 2008]
- pregnenolone + O2 -> ? (about 60% of the activity with cholesterol, cholesterol oxidase I); Brevibacterium sterolicum [Fujishiro 2002]
- pregnenolone + O2 -> ? (about 60% of the activity with cholesterol, cholesterol oxidase II); Brevibacterium sterolicum [Fujishiro 2002]
- pregnenolone + O2 -> ? + H2O2 (46% activity compared to cholesterol); Streptomyces rimosus, Streptomyces rimosus MTCC 10792 [Srivastava 2018]
- pregnenolone + O2 -> pregn-5-ene-3,20-dione + H2O2 (low activity); Pseudomonas aeruginosa [Doukyu 2015]
- pregnenolone + O2 <=> 5-pregnen-3,20-dione + H2O2; Nocardia erythropolis [Smith 1977]
- sitost-5-en-3beta-ol + O2 -> sitost-5-en-3-one + H2O2 (88% of the activity with cholesterol); Streptomyces parvus [Praveen 2011]
- sitosterol + O2 -> ?; Streptomyces virginiae, Streptomyces virginiae IBL-14 [Li 2010]
- stigmast-5-en-3beta-ol + O2 -> stigmast-5-en-3-one + H2O2 (68% of the activity with cholesterol); Streptomyces parvus [Praveen 2011]
- stigmastanol + O2 -> stigmastanone + H2O2; Pseudomonas sp. [Lee 1989]
- stigmastanol + O2 -> stigmastanone + H2O2 (15% of the activity with cholesterol); gamma proteobacterium Y-134 [Isobe 2003a]
- stigmastanol + O2 -> stigmastanone + H2O2 (7% of the activity with cholesterol); gamma proteobacterium Y-134 [Isobe 2003b]
- stigmasterol + O2 -> stigmasta-5,22-dien-3-one + H2O2; Schizophyllum commune, Pimelobacter simplex, Pseudomonas sp., Nocardia erythropolis, Streptomyces violascens, Brevibacterium sterolicum [Abe 1983, Liu 1988, Lee 1989, Smith 1976, Qin 2017b]
- stigmasterol + O2 -> stigmasta-5,22-dien-3-one + H2O2 (10% of activity with cholesterol); Brevibacterium sterolicum [Uwajima 1974]
- stigmasterol + O2 -> stigmasta-5,22-dien-3-one + H2O2 (102% of the activity with cholesterol, enzyme CO2); Bacillus sp. (in: Bacteria), Bacillus sp. (in: Bacteria) SFF34 [Rhee 2002]
- stigmasterol + O2 -> stigmasta-5,22-dien-3-one + H2O2 (15% of the activity with cholesterol); gamma proteobacterium Y-134 [Isobe 2003b]
- stigmasterol + O2 -> stigmasta-5,22-dien-3-one + H2O2 (32% of the activity with cholesterol); gamma proteobacterium Y-134 [Isobe 2003a]
- stigmasterol + O2 -> stigmasta-5,22-dien-3-one + H2O2 (86% of the activity with cholesterol, enzyme CO1); Bacillus sp. (in: Bacteria), Bacillus sp. (in: Bacteria) SFF34 [Rhee 2002]
- stigmasterol + O2 -> stigmasta-5,22-dien-3-one + H2O2 (about 10% of the activity with cholesterol, cholesterol oxidase I); Brevibacterium sterolicum [Fujishiro 2002]
- stigmasterol + O2 -> stigmasta-5,22-dien-3-one + H2O2 (about 10% of the activity with cholesterol, cholesterol oxidase II); Brevibacterium sterolicum [Fujishiro 2002]
- taurocholate + O2 -> ? + H2O2; Chryseobacterium gleum, Chryseobacterium gleum DSM 16776 [Reiss 2014]
- trans-androsterone + O2 -> ?; Streptomyces hygroscopicus, Brevibacterium sterolicum [Vrielink 2009]
- trans-dehydroandrosterone + O2 -> ?; Streptomyces hygroscopicus, Brevibacterium sterolicum [Vrielink 2009]

References:
[Smith 1977] Smith, A.G.; Brooks, C.J.W. The substrate specificity and stereochemistry, reversibility and inhibition of the 3-oxo steroid DELTA 4-DELTA 5-isomerase component of cholesterol oxidase (1977), Biochem. J., 167, 121-129.
[Cheetham 1982] Cheetham, P.S.J.; Dunnill, P.; Lilly, M.D. The characterization and interconversion of three forms of cholesterol oxidase extracted from Nocardia rhodochrous (1982), Biochem. J., 201, 515-521.
[Arima 1969] Arima, K.; Nagasawa, M.; Bae, M.; Tamura, G. Microbiol transformation of steroids. Part I. Decomposition of cholesterol by micro-organisms (1969), Agric. Biol. Chem., 33, 1636-1643.
[Smith 1974] Smith, A.G.; Brooks, C.J.W. Application of cholesterol oxidase in the analysis of steroids (1974), J. Chromatogr., 101, 373-378.
[Buckland 1974] Buckland, B.C.; Richmond, W.; Dunnill, P.; Lilly, M.D. The large scale isolation of intrcellular microbial enzymes: cholesterol oxidase from Nocardia (1974), Industrial Aspects of Biochemistry (Spencer, B. , ed. ) FEBS Amsterdam, 2, 65-79.
[Uwajima 1974] Uwajima, T.; Yagi, H.; Terado, O. Properties of crystalline 3beta-hydroxysteroid oxidase of Brevibacterium sterolicum (1974), Agric. Biol. Chem., 38, 1149-1156.
[Tomioka 1976] Tomioka, H.; Kagawa, M.; Nakamura, S. Some enzymatic properties of 3beta-hydroxysteroid oxidase produced by Streptomyces violascens (1976), J. Biochem., 79, 903-915.
[Petrova 1979] Petrova, L.Y.; Podsukhina, G.M.; Dikun, T.A.; Seleznava, A.A. Conditions for isolation of cholesterol oxidase from Actinomyces lavendulae mycelia (1979), Appl. Biochem. Microbiol., 15, 125-144.
[Shirokane 1977] Shirokane, J.; Nakamura, K.; Mizusawa, K. Purification and some properties of an extracellular 3-hydroxysteroid oxidase produced by Corynebacterium cholesterolicum (1977), J. Ferment. Technol., 55, 337-346.
[Smith 1975] Smith, A.G.; Brooks, C.J.W. Studies of the substrate specificity of cholesterol oxidase from Nocardia erythropolis in the oxidation of 3-hydroxy steroids (1975), Biochem. Soc. Trans., 3, 675-677.
[Fukuda 1973] Fukuda, H.; Kawakami, Y.; Nakamura, S. A method to screen anticholesterol substances produced by microbes and a new cholesterol oxidase produced by Streptomyces violascens (1973), Chem. Pharm. Bull., 21, 2057-2060.
[Abe 1983] Abe, T.; Nihira, T.; Tanaka, A.; Fukui, S. Influence of long-chain primary alcohols on cholesterol oxidase from Schizophyllum commune (1983), Biochim. Biophys. Acta, 749, 69-76.
[Yoshimoto 1987] Yoshimoto, T.; Ritani, A.; Ohwada, K.; Takahashi, K.; Kodera, Y.; Matsushima, A.; Saito, Y.; Inada, Y. Polyethylene glycol derivative-modified cholesterol oxidase soluble and active in benzene (1987), Biochem. Biophys. Res. Commun., 148, 876-882.
[Uwajima 1978] Uwajima, T.; Terada, O. On the kinetics of cholesterol oxidase from Brevibacterium sterolicum in the presence of detergents (1978), Agric. Biol. Chem., 42, 1453-1454.
[Fukuyama 1979] Fukuyama, M.; Miyake, Y. Purification and some properties of cholesterol oxidase from Schizophyllum commune with covalently bound flavin (1979), J. Biochem., 85, 1183-1193.
[Liu 1988] Liu, W.H.; Meng, M.H.; Chen, K.S. Purification and some properties of cholesterol oxidases produced by an inducible and a constitutive mutant of Arthrobacter simplex (1988), Agric. Biol. Chem., 52, 413-418.
[Lee 1989] Lee, S.; Rhee, H.; Tae, W.; Shin, J.; Park, B. Purification and characterization of cholesterol oxidase from Pseudomonas sp. and taxonomic study of the strain (1989), Appl. Microbiol. Biotechnol., 31, 542-546.
[Cheillan 1989] Cheillan, F.; Lafont, H.; Termine, E.; Fernandez, F.; Sauve, P.; Lesgards, G. Molecular characteristics of the cholesterol oxidase and factors influencing its activity (1989), Biochim. Biophys. Acta, 999, 233-238.
[Bru 1989] Bru, R.; Sanchez-Ferrer, A.; Garcia-Carmona, F. Characterization of cholesterol oxidase activity in AOT-isooctane reverse micelles and its dependence on micelle size (1989), Biotechnol. Lett., 11, 237-242.
[Johnson 1991] Johnson, T.L.; Somkuti, G.A. Isolation of cholesterol oxidases from Rhodococcus equi ATCC 33706 (1991), Biotechnol. Appl. Biochem., 13, 196-204.
[Uwajima 1973] Uwajima, T.; Yagi, H.; Nakamura, S.; Terada, O. Isolation and crystallization of extracellular 3beta-hydroxysteroid oxidase of Brevibacterium sterolicum nov. Sp. (1973), Agric. Biol. Chem., 37, 2345-2350.
[Brooks 1975] Brooks, C.J.W.; Smith, A.G. Cholesterol oxidase. Further studies of substrate specificity in relation to the analytical characterisation of steroids (1975), J. Chromatogr., 112, 499-511.
[Smith 1976] Smith, A.G.; Brooks, C.J.W. Cholesterol oxidases: properties and applications (1976), J. Steroid Biochem., 7, 705-713.
[Stadman 1953] Stadman, T.C.; Cherkes, A.; Anfinsen, C.B. Studies on the microbiological degradation of cholesterol (1953), J. Biol. Chem., 206, 511-523.
[Li 1993] Li, J.; Vrielink, A.; Brick, P.; Blow, D.M. Crystal structure of cholesterol oxidase complexed with a steroid substrate: implications for flavin adenine dinucleotide dependent alcohol oxidases (1993), Biochemistry, 32, 11507-11515.
[Croteau 1996] Croteau, N.; Vrielink, A. Crystallization and preliminary x-ray analysis of cholesterol oxidase from Brevibacterium sterolicum containing covalently bound FAD (1996), J. Struct. Biol., 116, 317-319.
[Nishiya 1997] Nishiya, Y.; Harada, N.; Teshima, S-i.; Yamahita, M.; Fuji, I.; Hirayama, N.; Murooka, Y. Improvement of thermal stability of Streptomyces cholesterol oxidase by random mutagenesis and a structural interpretation (1997), Protein Eng., 10, 231-235.
[Gadda 1997] Gadda, G.; Wels, G.; Pollegioni, L.; Zucchelli, S.; Amrosius, D.; Pilone, M.S.; Ghisla, S. Characterization of cholesterol oxidase from Streptomyces hygroscopicus and Brevibacterium sterolicum (1997), Eur. J. Biochem., 250, 369-376.
[Sojo 1997] Sojo, M.; Bru, R.; Lopez-Molina, D.; Garcia-Carmona, F.; Arguelles, J.C. Cell-linked and extracellular cholesterol oxidase activities from Rhodococcus erythropolis. Isolation and physiological characterization (1997), Appl. Microbiol. Biotechnol., 47, 583-589.
[Kimberley Yue 1999] Kimberley Yue, Q.; Kass, I.J.; Sampson, N.S.; Vrielink, A. Crystal structure determination of cholesterol oxidase from Streptomyces and structural characterization of key active site mutants (1999), Biochemistry, 38, 4277-4286.
[Pollegioni 1999a] Pollegioni, L.; Gadda, G.; Ambrosius, D.; Ghisla, S.; Pilone, M.S. Cholesterol oxidase from Streptomyces hycroscopicus and Brevibacterium sterolicum: effect of surfactants and organic solvents on activity (1999), Biotechnol. Appl. Biochem., 30, 27-33.
[Pollegioni 1999b] Pollegioni, L.; Wels, G.; Pilone, M.S.; Ghisla, S. Kinetic mechanisms of cholesterol oxidase from Streptomyces hygroscopicus and Brevibacterium sterolicum (1999), Eur. J. Biochem., 264, 140-151.
[MacLachlan 2000] MacLachlan, J.; Wotherspoon, A.T.L.; Ansell, R.O.; Brooks, C.J.W. Cholesterol oxidase: sources, physical properties and analytical applications (2000), J. Steroid Biochem. Mol. Biol., 72, 169-195.
[Motteront 2001] Motteront, L.; Pilonet, M.S.; Molla, G.; Ghisla, S.; Pollegioni, L. Cholesterol oxidase from Brevibacterium sterolicum (2001), J. Biol. Chem., 276, 18024-18030.
[Doukyu 2001] Doukyu, N.; Aono, R. Cloning, sequence analysis and expression of a gene encoding an organic solvent- and detergent-tolerant cholesterol oxidase of Burkholderia cepacia strain ST-200 (2001), Appl. Microbiol. Biotechnol., 57, 146-152.
[Ghoshroy 1997] Ghoshroy, K.B.; Zhu, W.; Sampson, N.S. Investigation of membrane disruption in the reaction catalyzed by cholesterol oxidase (1997), Biochemistry, 36, 6133-6140.
[Doukyu 1998] Doukyu, N.; Aono, R. Purification of extracellular cholesterol oxidase with high activity in the presence of organic solvents from Pseudomonas sp. strain ST-200 (1998), Appl. Environ. Microbiol., 64, 1929-1932.
[Kerenyi 1975] Kerenyi, G.; Szentirmai, A.; Natonek, M. Properties of delta5-3beta-hydroxysteroid oxidoreductase isolated from Streptomyces griseocarneus (1975), Acta Microbiol. Acad. Sci. Hung., 22, 487-496.
[Bokoch 2004] Bokoch, M.P.; Devadoss, A.; Palencsar, M.S.; Burgess, J.D. Steady-state oxidation of cholesterol catalyzed by cholesterol oxidase in lipid bilayer membranes on platinum electrodes (2004), Anal. Chim. Acta, 519, 47-55.
[Yin 2002] Yin, Y.; Liu, P.; Anderson, R.G.; Sampson, N.S. Construction of a catalytically inactive cholesterol oxidase mutant: investigation of the interplay between active site-residues glutamate 361 and histidine 447 (2002), Arch. Biochem. Biophys., 402, 235-242.
[Rhee 2002] Rhee, C.H.; Kim, K.P.; Park, H.D. Two novel extracellular cholesterol oxidases of Bacillus sp. isolated from fermented flatfish (2002), Biotechnol. Lett., 24, 1385-1389.
[Fujishiro 2002] Fujishiro, K.; Uchida, H.; Shimokawa, K.; Nakano, M.; Sano, F.; Ohta, T.; Kayahara, N.; Aisaka, K.; Uwajima, T. Purification and properties of a new Brevibacterium sterolicum cholesterol oxidase produced by E. coli MM294/pnH10 (2002), FEMS Microbiol. Lett., 215, 243-248.
[Isobe 2003a] Isobe, K.; Shoji, K.; Nakanishi, Y.; Yokoe, M.; Wakao, N. Purification and some properties of cholesterol oxidase stable in detergents from gamma-Proteobacterium Y-134 (2003), J. Biosci. Bioeng., 95, 257-263.
[Isobe 2003b] Isobe, K.; Mori, N.; Wakao, N. The second cholesterol oxidase produced by gamma-Proteobacterium Y-134 (2003), J. Biosci. Bioeng., 96, 257-261.
[Toyama 2002] Toyama, M.; Yamashita, M.; Yoneda, M.; Zaborowski, A.; Nagato, M.; Ono, H.; Hirayama, N.; Murooka, Y. Alteration of substrate specificity of cholesterol oxidase from Streptomyces sp. by site-directed mutagenesis (2002), Protein Eng., 15, 477-484.
[Srisawasdi 2006] Srisawasdi, P.; Jearanaikoon, P.; Wetprasit, N.; Sriwanthana, B.; Kroll, M.H.; Lolekha, P.H. Application of Streptomyces and Brevibacterium cholesterol oxidase for total serum cholesterol assay by the enzymatic kinetic method (2006), Clin. Chim. Acta, 372, 103-111.
[Chen 2006] Chen, Y.; Huang, H.; Cheng, Y.; Tang, T.; Liu, W. Expression of a cholesterol oxidase gene from Arthrobacter simplex in Escherichia coli and Pichia pastoris (2006), Enzyme Microb. Technol., 39, 854-860.
[Caldinelli 2005] Caldinelli, L.; Iametti, S.; Barbiroli, A.; Bonomi, F.; Fessas, D.; Molla, G.; Pilone, M.S.; Pollegioni, L. Dissecting the structural determinants of the stability of cholesterol oxidase containing covalently bound flavin (2005), J. Biol. Chem., 280, 22572-22581.
[Singh 2007] Singh, S.; Singhal, R.; Malhotra, B.D. Immobilization of cholesterol esterase and cholesterol oxidase onto sol-gel films for application to cholesterol biosensor (2007), Anal. Chim. Acta, 582, 335-343.
[Mahmoud 2007] Mahmoud, A.E.; Abdou, H.M.; Jwanny, E.W. Extracellular Pleurotus ostreatus cholesterol oxidase. Purification and characterization (2007), Adv. Food Sci., 29, 12-20.
[Doukyu 2008] Doukyu, N.; Shibata, K.; Ogino, H.; Sagermann, M. Purification and characterization of Chromobacterium sp. DS-1 cholesterol oxidase with thermal, organic solvent, and detergent tolerance (2008), Appl. Microbiol. Biotechnol., 80, 59-70.
[Chen 2008] Chen, L.; Lyubimov, A.Y.; Brammer, L.; Vrielink, A.; Sampson, N.S. The binding and release of oxygen and hydrogen peroxide are directed by a hydrophobic tunnel in cholesterol oxidase (2008), Biochemistry, 47, 5368-5377.
[Nesbitt 2007] Nesbitt, N.M.; Sampson, N.S. Antifungal tradecraft by cholesterol oxidase (2007), Chem. Biol., 14, 238-241.
[Mendes 2007] Mendes, M.V.; Recio, E.; Anton, N.; Guerra, S.M.; Santos-Aberturas, J.; Martin, J.F.; Aparicio, J.F. Cholesterol oxidases act as signaling proteins for the biosynthesis of the polyene macrolide pimaricin (2007), Chem. Biol., 14, 279-290.
[Aparicio 2008] Aparicio, J.F.; Martin, J.F. Microbial cholesterol oxidases: bioconversion enzymes or signal proteins? (2008), Mol. Biosyst., 4, 804-809.
[Vrielink 2009] Vrielink, A.; Ghisla, S. Cholesterol oxidase: biochemistry and structural features (2009), FEBS J., 276, 6826-6843.
[Pollegioni 2009] Pollegioni, L.; Piubelli, L.; Molla, G. Cholesterol oxidase: biotechnological applications (2009), FEBS J., 276, 6857-6870.
[Lyubimov 2009] Lyubimov, A.Y.; Chen, L.; Sampson, N.S.; Vrielink, A. A hydrogen-bonding network is important for oxidation and isomerization in the reaction catalyzed by cholesterol oxidase (2009), Acta Crystallogr. Sect. D, 65, 1222-1231.
[Saxena 2010] Saxena, U.; Goswami, P. Silk mat as bio-matrix for the immobilization of cholesterol oxidase (2010), Appl. Biochem. Biotechnol., 162, 1122-1131.
[Li 2010] Li, B.; Wang, W.; Wang, F.; Wei, D. Cholesterol oxidase ChoL is a critical enzyme that catalyzes the conversion of diosgenin to 4-ene-3-keto steroids in Streptomyces virginiae IBL-14 (2010), Appl. Microbiol. Biotechnol., 85, 1831-1838.
[Volonte 2010] Volonte, F.; Pollegioni, L.; Molla, G.; Frattini, L.; Marinelli, F.; Piubelli, L. Production of recombinant cholesterol oxidase containing covalently bound FAD in Escherichia coli (2010), BMC Biotechnol., 10, 33.
[Sagermann 2010] Sagermann, M.; Ohtaki, A.; Newton, K.; Doukyu, N. Structural characterization of the organic solvent-stable cholesterol oxidase from Chromobacterium sp. DS-1 (2010), J. Struct. Biol., 170, 32-40.
[Fernandez de Las Heras 2011] Fernandez de Las Heras, L.; Mascaraque, V.; Garcia Fernandez, E.; Navarro-Llorens, J.M.; Perera, J.; Drzyzga, O. ChoG is the main inducible extracellular cholesterol oxidase of Rhodococcus sp. strain CECT3014 (2011), Microbiol. Res., 166, 403-418.
[Ghasemian 2009] Ghasemian, A.; Yazdi, M.; Sepehrizadeh, Z.; Yazdi, Z.; Zarrini, G. Overexpression, one-step purification, and characterization of a type II cholesterol oxidase from a local isolate Rhodococcus sp. PTCC 1633 (2009), World J. Microbiol. Biotechnol., 25, 773-779.
[Praveen 2011] Praveen, V.; Srivastava, A.; Tripathi, C.K. Purification and characterization of the enzyme cholesterol oxidase from a new isolate of Streptomyces sp. (2011), Appl. Biochem. Biotechnol., 165, 1414-1426.
[Kojima 2013] Kojima, K.; Kobayashi, T.; Tsugawa, W.; Ferri, S.; Sode, K. Mutational analysis of the oxygen-binding site of cholesterol oxidase and its impact on dye-mediated dehydrogenase activity (2013), J. Mol. Catal. B, 88, 41-46.
[Reiss 2014] Reiss, R.; Faccio, G.; Thoeny-Meyer, L.; Richter, M. Cloning, expression and biochemical characterization of the cholesterol oxidase CgChoA from Chryseobacterium gleum (2014), BMC Biotechnol., 14, 46 .
[Yehia 2015] Yehia, H.M.; Hassanein, W.A.; Ibraheim, S.M. Purification and characterisation of the extracellular cholesterol oxidase enzyme from Enterococcus hirae (2015), BMC Microbiol., 15, 178 .
[Doukyu 2015] Doukyu, N.; Nihei, S. Cholesterol oxidase with high catalytic activity from Pseudomonas aeruginosa Screening, molecular genetic analysis, expression and characterization (2015), J. Biosci. Bioeng., 120, 24-30 .
[Kasabe 2015] Kasabe, P.J.; Mali, G.T.; Dandge, P.B. Assessment of alkaline cholesterol oxidase purified from Rhodococcus sp. PKPD-CL for its halo tolerance, detergent and organic solvent stability (2015), Protein Expr. Purif., 116, 30-41 .
[Gadbery 2018] Gadbery, J.E.; Sampson, N.S. Use of an isotope-coded mass tag (ICMT) method to determine the orientation of cholesterol oxidase on model membranes (2018), Biochemistry, 57, 5370-5378 .
[Wali 2019] Wali, H.; Rehman, F.U.; Umar, A.; Ahmed, S. Cholesterol degradation and production of extracellular cholesterol oxidase from Bacillus pumilus W1 and Serratia marcescens W8 (2019), BioMed Res. Int., 2019, 1359528 .
[El-Naggar 2017] El-Naggar, N.E.; Deraz, S.F.; Soliman, H.M.; El-Deeb, N.M.; El-Shweihy, N.M. Purification, characterization and amino acid content of cholesterol oxidase produced by Streptomyces aegyptia NEAE 102 (2017), BMC Microbiol., 17, 76 .
[Hao 2019] Hao, M.; Fan, G.; Zhang, Y.; Xin, Y.; Zhang, L. Preparation and characterization of copper-Brevibacterium cholesterol oxidase hybrid nanoflowers (2019), Int. J. Biol. Macromol., 126, 539-548 .
[Devi 2020] Devi, S.; Sharma, B.; Kumar, R.; Singh Kanwar, S. Purification, characterization, and biological cytotoxic activity of the extracellular cholesterol oxidase produced by Castellaniella sp. COX (2020), J. Basic Microbiol., 60, 253-267 .
[Chernov 2017] Chernov, K.G.; Neuvonen, M.; Brock, I.; Ikonen, E.; Verkhusha, V.V. Introducing inducible fluorescent split cholesterol oxidase to mammalian cells (2017), J. Biol. Chem., 292, 8811-8822 .
[Fazaeli 2019] Fazaeli, A.; Golestani, A.; Lakzaei, M.; Rasi Varaei, S.S.; Aminian, M. Expression optimization, purification, and functional characterization of cholesterol oxidase from Chromobacterium sp. DS1 (2019), PLoS ONE, 14, e0212217 .
[Doukyu 2020] Doukyu, N.; Ishikawa, M. Cholesterol oxidase from Rhodococcus erythropolis with high specificity toward beta-cholestanol and pytosterols (2020), PLoS ONE, 15, e0241126 .
[Alapati 2020] Alapati, K.; Handanahal, S. Characterization of cholesterol oxidase from a marine Streptomyces sp. and its cytotoxicity (2020), Process Biochem., 89, 175-185 .
[Qin 2017a] Qin, H.M.; Wang, J.W.; Guo, Q.; Li, S.; Xu, P.; Zhu, Z.; Sun, D.; Lu, F. Refolding of a novel cholesterol oxidase from Pimelobacter simplex reveals dehydrogenation activity (2017), Protein Expr. Purif., 139, 1-7 .
[Harb 2017] Harb, L.H.; Arooj, M.; Vrielink, A.; Mancera, R.L. Computational site-directed mutagenesis studies of the role of the hydrophobic triad on substrate binding in cholesterol oxidase (2017), Proteins, 85, 1645-1655 .
[Qin 2017b] Qin, H.M.; Zhu, Z.; Ma, Z.; Xu, P.; Guo, Q.; Li, S.; Wang, J.W.; Mao, S.; Liu, F.; Lu, F. Rational design of cholesterol oxidase for efficient bioresolution of cholestane skeleton substrates (2017), Sci. Rep., 7, 16375 .
[Yu 2017] Yu, L.J.; Golden, E.; Chen, N.; Zhao, Y.; Vrielink, A.; Karton, A. Computational insights for the hydride transfer and distinctive roles of key residues in cholesterol oxidase (2017), Sci. Rep., 7, 17265 .
[Srivastava 2018] Srivastava, A.; Singh, V.; Haque, S.; Pandey, S.; Mishra, M.; Jawed, A.; Shukla, P.K.; Singh, P.K.; Tripathi, C.K.M. Response surface methodology-genetic algorithm based medium optimization, purification, and characterization of cholesterol oxidase from Streptomyces rimosus (2018), Sci. Rep., 8, 10913 .